N-4-aminobutylidene-eIF5A-lysine (cpd27552) in ModelSEED biochemistry

formula C10H22N3OR2, charge 3; SMILES *[NH2+][C@@H](CCCC/[NH+]=C\CCC[NH3+])C(*)=O

Synonyms: an N-(4-aminobutylidene)-[eIF5A-precursor]-lysine; an [eIF5A-precursor]-N-(4-aminobutylidene)-lysine

MetaCyc N-4-aminobutylidene-eIF5A-lysine

Formed in:
- EIF5A-LYSINE + N-4-aminobutylidene-enzyme-lysine <=> N-4-aminobutylidene-eIF5A-lysine + Protein-L-lysine (rxn23658)
- EIF5A-LYSINE + N-4-aminobutylidene-enzyme-lysine <=> BCCP-monomers + N-4-aminobutylidene-eIF5A-lysine (rxn41461)
Consumed in:
- NADH + H+ + N-4-aminobutylidene-eIF5A-lysine <=> NAD + CPD-9973 (rxn23659)